# Alternative ribosome-rescue factor A (arfA, b4550, UniProt P36675)

Organism: Escherichia coli K-12 MG1655
General function: rescue of stalled ribosome
Specific function: Rescues the ribosomes stalled at the 3' end of non-stop mRNAs. May induce hydrolysis of the ribosome-bound peptidyl-tRNA. This activity is crucial when the stalled ribosome can not be rescued by the SsrA(tmRNA)-SmpB quality control system.

## Gene Ontology
Function: rescue of stalled ribosome; ribosomal large subunit binding; tRNA binding